# HTR3E
Organism: Homo sapiens
Identifier: A5X5Y0
Protein name: 5-hydroxytryptamine receptor 3E

Regulation collected from pathway and interaction resources:
1. Signalling regulators without a cited paper, each acts on HTR3E: DDC [CellChatDB, CellPhoneDB]
2. AR (Androgen receptor) regulates transcription of HTR3E [HTRIdb; PMID 20610535]
3. hsa-miR-510-5p targets the mRNA of HTR3E [miRTarBase; PMID 18614545]
4. Binding partners, no direction known: HTR3A [IntAct, Lit-BM-17; PMID 17392525]

Intercellular roles and location: cell surface, extracellular, ion channel, plasma membrane, receptor, transmembrane, transporter